# Tirilazad mesilate (JAN)
KEGG drug D01930
Also called: Tirilazad mesylate; Freedox (TN)

## Properties
Formula: C38H52N6O2. CH4SO3
Exact mass: 720.4033
Mol weight: 720.97

## Efficacy
Cerebroprotective, Lipid peroxidation inhibitor

## Classification
Anatomical Therapeutic Chemical (ATC) classification > N NERVOUS SYSTEM > N07 OTHER NERVOUS SYSTEM DRUGS > N07X OTHER NERVOUS SYSTEM DRUGS > N07XX Other nervous system drugs > N07XX01 Tirilazad

## Comment
ATC code: N07XX01
Chemical structure group: DG01007

## Cross-references
CAS: 110101-67-2
PubChem: 7848992
ChEBI: 32233
LigandBox: D01930
NIKKAJI: J358.598K
